Schematic representation of purine metabolism pathway identified in M
The Atypical Guanylate Kinase MoGuk2 Plays Important Roles in Asexual/Sexual Development, Conidial Septation, and Pathogenicity in the Rice Blast Fungus. Xingjia Cai, et al. Front Microbiol. 2017;8:2467. PMC5732230, Figure 1

Schematic representation of purine metabolism pathway identified in M. oryzae. BLASTp analysis using S. cerevisiae and C. neoformans orthologs reveals that majority of the components of the purine biosynthetic pathway are present in the genome of M. oryzae. Enzymes or activities missing are grayed.

Text mining of the figure suggests these Homo sapiens genes: WDTC1, MFAP1, BRAP, CDH17, NT5C2, BTK, GUK1, FAS
